Relations of Homo sapiens 3-hydroxyhexadecanoylcarnitine in Recon X, through Pathway Commons
These relations were computed from reaction records, so a cited paper may support only one of the underlying steps.

3-hydroxyhexadecanoylcarnitine is produced from (R)-carnitine [PMID 44]; (S)-3-hydroxypalmitoyl-CoA [PMID 44].
3-hydroxyhexadecanoylcarnitine is used to produce (R)-carnitine [PMID 44]; (S)-3-hydroxypalmitoyl-CoA [PMID 44].
3-hydroxyhexadecanoylcarnitine reacts with coenzyme A(4-) [PMID 44].